Data on one enzyme class from the literature (BRENDA)
Reaction: D-arabinono-1,4-lactone + H2O = D-Arabinonate
Natural substrates and products in Pelomonas saccharophila: D-arabinono-1,4-lactone + H2O -> ? (the enzymatic step is involved in the formation of pyruvic acid and glycolic acid from D-arabinose) [Palleroni 1957]
Substrates and products in Pelomonas saccharophila: D-arabinono-1,4-lactone + H2O -> D-arabinonate [Palleroni 1957]

Enzyme: EC 3.1.1.30: D-arabinonolactonase.
Class: Hydrolases > Acting on ester bonds > Carboxylic-ester hydrolases
Synonyms: lactonase, D-arabinono-
BRENDA pathways: degradation of pentoses
KEGG pathways: Ascorbate and aldarate metabolism
MetaCyc pathways: D-arabinose degradation III; D-arabinose degradation IV
Protein in Pelomonas saccharophila: studied in [Palleroni 1957]

References:
[Palleroni 1957] Palleroni, N.J.; Douderoff, M. Metabolism of carbohydrates by Pseudomonas saccharophila (1957), J. Bacteriol., 74, 180-185.